Causal activity model. Organism: Saccharomyces cerevisiae S288C.

1. iron ion binding, enabled by KTI11 [direct assay: PMID 34154323]
   occurs in: cytosol [PMID 34154323]
   part of: protein histidyl modification to diphthamide [PMID 34154323]

Gene products: KTI11

Model: enabled by KTI11 Scer